SKP2: innate immunity interactions
Curated in InnateDB. Organism: Homo sapiens.

CDK2 interacts with SKP2 (physical association). coimmunoprecipitation, kidney cell line, PMID 15355997; affinity chromatography technology, PMID 9858587; affinity chromatography technology, PMID 19686743; affinity chromatography technology, PMID 18604603; affinity chromatography technology, PMID 9636170; affinity chromatography technology, PMID 20160477; affinity chromatography technology, PMID 7553852; affinity chromatography technology, PMID 19270695; affinity chromatography technology, PMID 22770219; affinity chromatography technology, PMID 23602568; affinity chromatography technology, PMID 23455922
CDKN1B interacts with SKP2 (physical association). coimmunoprecipitation, kidney cell line, PMID 15355997; anti tag coimmunoprecipitation, kidney cell line, PMID 12042314; affinity chromatography technology, PMID 15469821; affinity chromatography technology, PMID 15735731; affinity chromatography technology, PMID 12042314; affinity chromatography technology, PMID 21237244; affinity chromatography technology, PMID 19686743; affinity chromatography technology, PMID 15355997; affinity chromatography technology, PMID 20160482; affinity chromatography technology, PMID 10559916; affinity chromatography technology, PMID 20160477; affinity chromatography technology, PMID 15075339; affinity chromatography technology, PMID 18239684; affinity chromatography technology, PMID 24085301
CUL1 interacts with SKP2 (physical association). anti tag coimmunoprecipitation, epithelial cell, cervical cancer cell line, PMID 12609982; anti tag coimmunoprecipitation, kidney cell line, PMID 12417738; coimmunoprecipitation, epithelial cell, colorectal cancer cell line, PMID 9736735; affinity chromatography technology, PMID 16880511; affinity chromatography technology, PMID 17439941; affinity chromatography technology, PMID 16774918; affinity chromatography technology, PMID 12840033; affinity chromatography technology, PMID 18173839; affinity chromatography technology, PMID 12609982; affinity chromatography technology, PMID 21249194; affinity chromatography technology, PMID 19270694; affinity chromatography technology, PMID 21119685; affinity chromatography technology, PMID 9430629; affinity chromatography technology, PMID 21145461; affinity chromatography technology, PMID 17438373; affinity chromatography technology, PMID 19398581; affinity chromatography technology, PMID 22310285; affinity chromatography technology, PMID 20160477; affinity chromatography technology, PMID 22013077; affinity chromatography technology, PMID 9636170; affinity chromatography technology, PMID 10559916; affinity chromatography technology, PMID 22464731; affinity chromatography technology, PMID 15456869; affinity chromatography technology, PMID 17704768; affinity chromatography technology, PMID 9736735; affinity chromatography technology, PMID 18239684; anti tag coimmunoprecipitation, epithelial cell, embryonic kidney cell line, PMID 21145461; affinity chromatography technology, PMID 23868976; affinity chromatography technology, PMID 23951410; affinity chromatography technology, PMID 24085301; affinity chromatography technology, PMID 25143387; anti tag coimmunoprecipitation, PMID 18667692
Complex of 3 interactors (physical association). pull down, PMID 18818696
Complex of 4 interactors (physical association; IL16 dna). electrophoretic mobility supershift assay, T cell, PMID 18097041
Complex of 5 interactors (physical association; IL16 dna). chromatin immunoprecipitation assays, T cell, PMID 18097041
GABPA interacts with SKP2 (physical association). electrophoretic mobility supershift assay, PMID 12907639; chromatin immunoprecipitation assays, PMID 12907639
SKP1 interacts with SKP2 (physical association). anti tag coimmunoprecipitation, epithelial cell, cervical cancer cell line, PMID 12609982; two hybrid, PMID 9663463; pull down, PMID 18818696; affinity chromatography technology, PMID 16880511; affinity chromatography technology, PMID 15070733; affinity chromatography technology, PMID 15469821; anti bait coimmunoprecipitation, PMID 16376880; affinity chromatography technology, PMID 12609982; affinity chromatography technology, PMID 20041211; affinity chromatography technology, PMID 19270694; affinity chromatography technology, PMID 20160477; affinity chromatography technology, PMID 22310285; affinity chromatography technology, PMID 10559916; affinity chromatography technology, PMID 19398581; affinity chromatography technology, PMID 16275325; affinity chromatography technology, PMID 22464731; affinity chromatography technology, PMID 15456869; affinity chromatography technology, PMID 23261596; affinity chromatography technology, PMID 18239684; x-ray crystallography, PMID 11961546; pull down, PMID 23911321; affinity chromatography technology, PMID 17463251; affinity chromatography technology, PMID 23868976; affinity chromatography technology, PMID 24085301; x-ray crystallography, PMID 11099048; anti tag coimmunoprecipitation, PMID 18667692
SKP2 interacts with CCNA2 (physical association). coimmunoprecipitation, kidney cell line, PMID 15355997; affinity chromatography technology, PMID 20160477; affinity chromatography technology, PMID 18604603; affinity chromatography technology, PMID 15355997; affinity chromatography technology, PMID 7553852
SKP2 interacts with CCNG2 (physical association). pull down, ovary cancer cell, PMID 18784254; coimmunoprecipitation, epithelial cell, ovary, PMID 18784254; affinity chromatography technology, PMID 18784254
SKP2 interacts with E2F1 (transcriptional regulation; SKP2 dna). chromatin immunoprecipitation assays, epithelial cell of pancreas, pancreatic adenocarcinoma cell line, PMID 17483325
SKP2 interacts with ELAVL1 (physical association; SKP2 rna). anti bait coimmunoprecipitation, epithelial cell, cervical cancer cell line, PMID 19322201
SKP2 interacts with NEDD8 (physical association). affinity chromatography technology, PMID 18247557; anti tag coimmunoprecipitation, epithelial cell, embryonic kidney cell line, PMID 21145461
SKP2 interacts with TRIM21 (physical association). coimmunoprecipitation, epithelial cell, cervical cancer cell line, PMID 16880511; affinity chromatography technology, PMID 16880511
SKP2 physically interacts with NFKB1 (physical interaction; SKP2 dna). chromatin immunoprecipitation assays, epithelial cell of pancreas, pancreatic adenocarcinoma cell line, PMID 15596805
SKP2 physically interacts with NFKB2 (physical interaction; SKP2 dna). chromatin immunoprecipitation assays, epithelial cell of pancreas, pancreatic adenocarcinoma cell line, PMID 15596805
SKP2 physically interacts with RELB (physical interaction; SKP2 dna). chromatin immunoprecipitation assays, epithelial cell of pancreas, pancreatic adenocarcinoma cell line, PMID 15596805